Data on one enzyme class from the literature (BRENDA)
Reaction: (2Z,4Z)-2-hydroxyhepta-2,4-dienedioate = (4Z)-2-oxohept-4-enedioate

Natural substrates and products:
- 5-Oxopent-3-ene-1,2,5-tricarboxylate -> ? (enzyme is involved in the homoprotocatechuate degradative pathway); Escherichia coli [Jervis 1996]

Substrates and products:
- 5-carboxy-2-oxohept-3-enedioate + H+ -> 2-hydroxyhepta-2,4-dienedioate + CO2 (product: enzyme is part of the 4-hydroxyphenylacetate meta-cleavage pathway); Escherichia coli [Garrido-Pertierra 1981]
- 5-Oxopent-3-ene-1,2,5-tricarboxylate -> 2-Oxohept-3-enedioate + CO2; Escherichia coli, Escherichia coli C [Roper 1993, Jervis 1996, Tame 2002]

Metals and ions:
- Mg2+; Escherichia coli [Garrido-Pertierra 1981]

KM:
- 0.032 mM for 5-oxopent-3-ene-1,2,5-tricarboxylate; Escherichia coli [Roper 1993]

Specific activity:
- 45 µmol/min/mg; Escherichia coli [Roper 1993]

Function:
- metabolism (enzyme is part of the 4-hydroxyphenylacetate meta-cleavage pathway); Escherichia coli [Garrido-Pertierra 1981]

Subunits:
- dimer (crystallization experiments); Escherichia coli [Tame 2002]
- monomer (1 * 44514, calculation from nucleotide sequence); Escherichia coli [Roper 1993]
- monomer (1 * 50000, SDS-PAGE); Escherichia coli [Roper 1993]

Molecular weight:
- 27000 Da (gel filtration); Escherichia coli [Roper 1993]
- 42100 Da (sedimentation equilibrium centrifugation); Escherichia coli [Roper 1993]
- 44514 Da (1 * 44514, calculation from nucleotide sequence); Escherichia coli [Roper 1993]
- 50000 Da (1 * 50000, SDS-PAGE); Escherichia coli [Roper 1993]

Storage:
- 4°C, stable for at least 2 months; Escherichia coli [Roper 1993]

Crystal structure:
- hanging drop vapor diffusion method; Escherichia coli [Tame 2002]

Purification:
- by ammonium sulfate precipitation and gel filtration, additional purification is achieved using DEAE-Sephacel chromatography; Escherichia coli [Garrido-Pertierra 1981]

Enzyme: EC 4.1.1.68: 5-oxopent-3-ene-1,2,5-tricarboxylate decarboxylase.
Class: Lyases > Carbon-carbon lyases > Carboxy-lyases
Synonyms: 2-Hydroxyhepta-2,4-diene-1,7-dioate isomerase/5-oxopent-3-ene-1,2,5-tricarboxylate decarboxylase, 5-Oxopenta-3-ene-1,2,5-tricarboxylate decarboxylase, Decarboxylase, 5-oxopenta-3-ene-1,2,5-tricarboxylate, HHDD isomerase/OPET decarboxylase, HpcE, OPET decarboxylase
MetaCyc pathways: 4-hydroxyphenylacetate degradation
BRENDA pathways: 4-hydroxyphenylacetate degradation
KEGG pathways: Microbial metabolism in diverse environments; Tyrosine metabolism
Protein:
- Escherichia coli, Escherichia coli C [Garrido-Pertierra 1981, Roper 1993]
- bifunctional enzyme with activity of EC 5.3.3.10 and EC 4.1.1.68; Escherichia coli [Roper 1993, Jervis 1996]
- hpcE (P37352); Escherichia coli [Tame 2002]
Names used:
- HpcE; Escherichia coli [Tame 2002]

References:
[Garrido-Pertierra 1981] Garrido-Pertierra, A.; Cooper, R.A. Identification and purification of distinct isomerase and decarboxylase enzymes involved in the 4-hydroxyphenylacetate catabolic pathway of Escherichia coli (1981), Eur. J. Biochem., 117, 581-584.
[Roper 1993] Roper, D.I.; Cooper, R.A. Purification, nucleotide sequence and some properties of a bifunctional isomerase/decarboxylase from the homoprotocatechuate degradative pathway of Escherichia coli C (1993), Eur. J. Biochem., 217, 575-580.
[Jervis 1996] Jervis, T.J.; Roper, D.I.; Glover, I.D. Crystallization and preliminary X-ray analysis of a bifunctional enzyme: HHDD isomerase/OPET decarboxylase from Escherichia coli (1996), Acta Crystallogr. Sect. D, 52, 1036-1038.
[Tame 2002] Tame, J.R.; Namba, K.; Dodson, E.J.; Roper, D.I. The crystal structure of HpcE, a bifunctional decarboxylase/isomerase with a multifunctional fold (2002), Biochemistry, 41, 2982-2989.